# EF0117 regulon

Organism: Enterococcus faecium DO
Source: RegPrecise 3
Regulator type: Transcription factor
Size: 4 genes in 2 operons
Method: comparative genomics reconstruction; positions are relative to the first gene's start codon

Regulated operons:
Operon EF0118-phzF-phzF
  Site: AAATTGTAT-(3)-ATACAATTT at -76 (score 9.3)
  EF0118 (EfaeDRAFT_1923): Ornithine cyclodeaminase (EC 4.3.1.12)
  phzF (EfaeDRAFT_1922): Phenazine biosynthesis protein PhzF
  phzF (EfaeDRAFT_1921): Phenazine biosynthesis protein PhzF
Operon EF0117
  Site: AAATTGTAT-(3)-ATACAATTT at -36 (score 9.3)
  EF0117 (EfaeDRAFT_1924): Transcriptional regulator, GntR family domain / Aspartate aminotransferase (EC 2.6.1.1)

Regulator family: GntR/MocR
Regulator locus tag: EfaeDRAFT_1924
Regulog: EF0117 - Enterococcaceae
